MNXR157957: O antigen group O:65 repeat unit synthesis by glycosyltransferase reactions (lumped)

Reaction: Cytoplasmic O antigen group O:65 repeat unit on undecaprenyl diphosphate carrier (MNXM1094387) + UDP (MNXM1102128) + 2 GDP (MNXM1103285) = 2 GDP-alpha-D-mannose (MNXM1104188) + UDP-N-acetyl-alpha-D-glucosamine (MNXM1104529) + Undecaprenyl diphospho N-acetyl-glucosamine (MNXM1363753)
Not balanced or not checked.

The same reaction in each source database:
- BiGG GTLOA65 (O antigen group O:65 repeat unit synthesis by glycosyltransferase reactions (lumped)): 2 GDP C10H12N5O11P2 + UDP C9H11N2O12P2 + Cytoplasmic O antigen group O:65 repeat unit on undecaprenyl diphosphate carrier = 2 GDP-D-mannose + UDP-N-acetyl-D-glucosamine + Undecaprenyl diphospho N-acetyl-glucosamine
